D-4-Hydroxyphenylglycine
KEGG compound C03493
Also called: (alphaR)-alpha-Amino-4-hydroxybenzeneacetic acid

Properties
* Formula: C8H9NO3
* Exact mass: 167.0582
* Mol weight: 167.16

Reactions
* D-4-Hydroxyphenylglycine + 2-Oxoglutarate <=> 4-Hydroxyphenylglyoxylate + L-Glutamate (R04234, EC 2.6.1.72)

Cross-references
* CAS: 22818-40-2
* PubChem: 6305
* ChEBI: 15695
* PDB-CCD: GHP[PDBj]
* NIKKAJI: J62.816F
